Heme A biosynthesis in Saccharomyces cerevisiae (strain ATCC 204508 / S288c) (Baker's yeast)

Class: Porphyrin-containing compound metabolism

Sub-pathway: heme A from heme O
Step 1 of 1: Heme A synthase COX15, gene COX15 (YER141W), UniProt P40086, EC 1.17.99.9
  Fe(II)-heme o + 2 A + H2O => Fe(II)-heme a + 2 AH2 [RHEA:63388] PMID:37348627
  Cofactors: heme b
  Location: Mitochondrion inner membrane; Multi-pass membrane protein
  Function: Catalyzes the second reaction in the biosynthesis of heme A, a prosthetic group of mitochondrial cytochrome c oxidase (CcO). Heme A is synthesized from heme B by two sequential enzymatic reactions catalyzed by heme O synthase (HOS/COX10) and heme A synthase (HAS/COX15). HAS catalyzes the conversion of heme O to heme A by two successive hydroxylations of the methyl group at C8, in a reaction that involves matrix ferredoxin YAH1 and ferredoxin reductase ARH1. The first hydroxylation forms heme I, the second hydroxylation results in an unstable dihydroxymethyl group, which spontaneously dehydrates, resulting in the formyl group of heme A (PubMed:11248251, PubMed:11788607, PubMed:37348627, PubMed:9228094). May also play a secondary role in CcO assembly. Plays a role in the maturation of COX1, the heme A-containing structural CcO subunit, possibly by interacting with the COX1-containing sub-assembly complexes that form prior to heme A insertion (PubMed:23979592, PubMed:27998984, PubMed:30181213). May also positively regulate the upstream enzymatic reaction, farnesylation of heme B by HOS/COX10 (PubMed:11959116, PubMed:18953022).
